# Peroxidasin homolog (gene PXDN, UniProt Q92626, HMDBP07959, locus 2p25); also called Melanoma-associated antigen MG50, Vascular peroxidase 1, p53-responsive gene 2 protein

Organism: Homo sapiens
EC: 1.11.2.-
Location: Secreted; extracellular space; extracellular matrix
General function: Involved in peroxidase activity
Specific function: Displays low peroxidase activity and is likely to participate in H(2)O(2) metabolism and peroxidative reactions in the cardiovascular system. Plays a role in extracellular matrix formation.
Domains: An_peroxidase (PF03098), I-set (PF07679), VWC (PF00093), LRR_1 (PF00560)

## Reactions
phenolic donor + Hydrogen peroxide = phenoxyl radical of the donor + Water (experimental data)

## Associated metabolites
Calcium; Heme; Fe2+; Hydrogen peroxide; Water

## Gene Ontology
Biological process: extracellular matrix organization; immune response; hydrogen peroxide catabolic process
Cellular component: extracellular space; endoplasmic reticulum; proteinaceous extracellular matrix; extracellular matrix
Function: cation binding; metal ion binding; binding; ion binding; transition metal ion binding; peroxidase activity; protein binding; heme binding; antioxidant activity; iron ion binding
Molecular function: extracellular matrix structural constituent; peroxidase activity; heme binding; interleukin-1 receptor antagonist activity; metal ion binding
Process: response to oxidative stress; response to stress; response to stimulus; oxidation reduction; metabolic process

## References
PMID 19159218, PMID 15489334, PMID 18318008, PMID 9039502, PMID 10441517, PMID 11103812, PMID 18929642, PMID 19590037